Reaction: 4,5-Dihydroxypyrene <=> Pyrene-4,5-dione
KEGG reaction R09239

Equation:
4,5-Dihydroxypyrene <=> Pyrene-4,5-dione

Compounds:
4,5-Dihydroxypyrene (C18250, C16H10O2)
Pyrene-4,5-dione (C18251, C16H8O2)

Substrate-product pairs:
4,5-Dihydroxypyrene / Pyrene-4,5-dione (RC02466)

Pathways:
Polycyclic aromatic hydrocarbon degradation (map00624)
Microbial metabolism in diverse environments (map01120)

Comment:
autooxidation
